MiRNA regulation in fetal cardiomyocytes, cardiac maturation and the risk of heart disease in adults
The role of miRNA regulation in fetal cardiomyocytes, cardiac maturation and the risk of heart disease in adults. Mitchell C. Lock, et al. J Physiol. 2018 Dec 1;596(23):5625-5640. PMC6265572, Figure 6

Activation of the Hippo pathway involves SAV, mammalian STE20‐like protein kinase 1 (MST1), MST2, MOB, and large tumour suppressor 1 and 2 (LATS1/2) and results in the phosphorylation and inactivation of the transcriptional co‐activator YAP impeding cardiomyocyte proliferation. Unphosphorylated YAP activates the WNT signalling pathway by interacting with β‐catenin, and consequently represses the Hippo kinases LATS2 and MST1/2 or the upstream scaffold protein SAV promotes cardiomyocyte proliferation. Suppression of YAP impedes cardiomyocyte proliferation, whereas overexpression of YAP stimulates cardiomyocyte proliferation via the triggering of pro‐growth signalling pathways such as WNT and insulin‐like growth factor 1 (IGF1). Axin, APC and GSK3β are components of the complex that phosphorylates β‐catenin to stimulate its degradation. Dashed line shows that additional molecules are involved. APC, adenomatosis polyposis coli; AXIN, axis inhibition protein; DVL, dishevelled; GPCR, G protein‐coupled receptor; GSK3β, glycogen synthase kinase 3β; IGF1R, IGF1 receptor; MOB, Mps one binder; SAV, Salvador; TCF‐LEF, T cell factor ‐ lymphoid enhancer‐binding factor; (P) represents phosphorylation. Adapted from ).

Text mining of the figure suggests these Homo sapiens genes: IGF1R, MST1, LATS1, LATS2, APC, GSK3B, CTNNB1
